# hsa-miR-466

Organism: Homo sapiens
Source: DIANA-TarBase

Experimentally supported targets (4):
- CPM (carboxypeptidase M)
- IREB2 (iron responsive element binding protein 2)
- NETO1 (neuropilin and tolloid like 1)
- SMG7 (SMG7 nonsense mediated mRNA decay factor)
